Pathway: L-methionine biosynthesis via salvage pathway
Organism: Homo sapiens (Human)

Class: Amino-acid biosynthesis

Sub-pathway: S-methyl-5-thio-alpha-D-ribose 1-phosphate from S-methyl-5'-thioadenosine (phosphorylase route)
Step 1 of 1: S-methyl-5'-thioadenosine phosphorylase, gene MTAP, UniProt Q13126, EC 2.4.2.28
  S-methyl-5'-thioadenosine + phosphate => 5-(methylsulfanyl)-alpha-D-ribose 1-phosphate + adenine [RHEA:11852] PMID:10404592, PMID:3091600, PMID:8687427
  Regulation: Inhibited by 5'-methylthiotubercin and 5'-chloroformycin.
  Location: Cytoplasm. Nucleus
  Function: Catalyzes the phosphorolytic cleavage of S-methyl-5'-thioadenosine (MTA) to adenine and 5-methylthioribose1-phosphate (PubMed:3091600, PubMed:8687427, PubMed:10404592). Involved in the breakdown of MTA, a major by-product of polyamine biosynthesis (PubMed:3091600, PubMed:8687427, PubMed:10404592). Responsible for the first step in the methionine salvage pathway after MTA has been generated from S-adenosylmethionine (PubMed:3091600, PubMed:8687427, PubMed:10404592). Has broad substrate specificity with 6-aminopurine nucleosides as preferred substrates (PubMed:10404592).
  Evidence for the pathway: by sequence model

Sub-pathway: L-methionine from S-methyl-5-thio-alpha-D-ribose 1-phosphate
Step 1 of 6: Methylthioribose-1-phosphate isomerase, gene MRI1, UniProt Q9BV20, EC 5.3.1.23
  5-(methylsulfanyl)-alpha-D-ribose 1-phosphate = 5-(methylsulfanyl)-D-ribulose 1-phosphate [RHEA:19989]
  Location: Nucleus. Cytoplasm. Cell projection
  Function: Catalyzes the interconversion of methylthioribose-1-phosphate (MTR-1-P) into methylthioribulose-1-phosphate (MTRu-1-P). Independently from catalytic activity, promotes cell invasion in response to constitutive RhoA activation by promoting FAK tyrosine phosphorylation and stress fiber turnover.
  Evidence for the pathway: by sequence model
Step 2 of 6: Methylthioribulose-1-phosphate dehydratase, gene APIP, UniProt Q96GX9, EC 4.2.1.109
  5-(methylsulfanyl)-D-ribulose 1-phosphate = 5-methylsulfanyl-2,3-dioxopentyl phosphate + H2O [RHEA:15549] PMID:24367089
  Cofactors: Zn(2+)
  Location: Cytoplasm
  Evidence for the pathway: experimental (PMID:23285211, PMID:24367089)
Step 3 of 6: Enolase-phosphatase E1, gene ENOPH1, UniProt Q9UHY7, EC 3.1.3.77
  5-methylsulfanyl-2,3-dioxopentyl phosphate + H2O = 1,2-dihydroxy-5-(methylsulfanyl)pent-1-en-3-one + phosphate [RHEA:21700]
  Cofactors: Mg(2+)
  Location: Cytoplasm. Nucleus
  Evidence for the pathway: by sequence model
Step 4 of 6: Enolase-phosphatase E1, gene ENOPH1, UniProt Q9UHY7, EC 3.1.3.77
  5-methylsulfanyl-2,3-dioxopentyl phosphate + H2O = 1,2-dihydroxy-5-(methylsulfanyl)pent-1-en-3-one + phosphate [RHEA:21700]
  Cofactors: Mg(2+)
  Location: Cytoplasm. Nucleus
  Function: Bifunctional enzyme that catalyzes the enolization of 2,3-diketo-5-methylthiopentyl-1-phosphate (DK-MTP-1-P) into the intermediate 2-hydroxy-3-keto-5-methylthiopentenyl-1-phosphate (HK-MTPenyl-1-P), which is then dephosphorylated to form the acireductone 1,2-dihydroxy-3-keto-5-methylthiopentene (DHK-MTPene).
  Evidence for the pathway: by sequence model
Step 5 of 6: Acireductone dioxygenase, gene ADI1, UniProt Q9BV57, EC 1.13.11.54, 1.13.11.53
  1,2-dihydroxy-5-(methylsulfanyl)pent-1-en-3-one + O2 = 4-methylsulfanyl-2-oxobutanoate + formate + 2 H(+) [RHEA:24504] PMID:15938715
  1,2-dihydroxy-5-(methylsulfanyl)pent-1-en-3-one + O2 = 3-(methylsulfanyl)propanoate + CO + formate + 2 H(+) [RHEA:14161]
  Cofactors: Fe(2+), Ni(2+)
  Location: Cytoplasm. Nucleus. Cell membrane; Peripheral membrane protein; Cytoplasmic side
  Function: Catalyzes 2 different reactions between oxygen and the acireductone 1,2-dihydroxy-3-keto-5-methylthiopentene (DHK-MTPene) depending upon the metal bound in the active site (By similarity). Fe-containing acireductone dioxygenase (Fe-ARD) produces formate and 2-keto-4-methylthiobutyrate (KMTB), the alpha-ketoacid precursor of methionine in the methionine recycle pathway (PubMed:15938715). Ni-containing acireductone dioxygenase (Ni-ARD) produces methylthiopropionate, carbon monoxide and formate, and does not lie on the methionine recycle pathway (By similarity). Also down-regulates cell migration mediated by MMP14 (PubMed:14718544). Necessary for hepatitis C virus replication in an otherwise non-permissive cell line (PubMed:11602742).
  Evidence for the pathway: by sequence model
